Schematic of the RBPJ structure and domains demonstrating the domain organization of RBPJ, NICD and MAM
Oncogenic role of the Notch pathway in primary liver cancer. JIE LU, et al. Oncol Lett. 2016 Jul;12(1):3-10. PMC4906927, F2

Schematic of the RBPJ structure and domains demonstrating the domain organization of RBPJ, NICD and MAM. The transcriptionally active RBPJ-NICD-MAM ternary complex binds to DNA. MAM is red and DNA is green. NTD, N-terminal domain; BTD, β-trefoil domain; CTD, C-terminal domain; RAM, RBPJ-associated module; ANK, ankyrin; MAM, Mastermind; RBPJ, signal binding protein for immunoglobulin Kappa J region; NICD, notch intracellular domain.

Candidate Homo sapiens genes, from OCR of the figure and alias matching: RBPJ, BTD, CTD
